Curated chemical-gene interactions, Comparative Toxicogenomics Database
Organism: Mus musculus

Interactions in context:
- the compound inhibits the reaction [PLAU protein results in increased activity of MMP9 protein] (PMID 20177776)

Compound: SB 3CT compound (MeSH C429533)
